Pathway figure: Gold nanoparticles enhance microRNA 31 detection in colon cancer cells after inhibition with chlorogenic acid
Paper: Gold nanoparticles enhance microRNA 31 detection in colon cancer cells after inhibition with chlorogenic acid. Ana C. Luque-Badillo, et al. Oncol Lett. 2021 Oct;22(4):742. PMC8387852, F5
Automatic matches of the figure's words to Homo sapiens gene names (unchecked): CGA, BAX, SOX2
Automatic matches of the figure's words to Mus musculus gene names (unchecked): Cga, Bax, Sox2

Caption: Genes regulated by CGA. In the present study, miR-31 was quantified after treatment with CGA, which modifies its expression levels, as well as that of other biomarkers. miR-31 is an oncogene. It has been reported that other oncological biomarkers can be regulated through CGA: miR-155 modulates apoptosis. miR-144-3p is a tumor suppressor. BAX is an inducer of apoptosis. JNK participates in the programmed cell death pathway. Apocynin is a NADPH oxidase inhibitor. SOX2 participates in several stages of embryonic development. miR, microRNA; CGA, chlorogenic acid.
